Pathway figure: Wnt Pathway Extracellular Components and Their Essential Roles in Bone Homeostasis
Paper: Wnt Pathway Extracellular Components and Their Essential Roles in Bone Homeostasis. Núria Martínez-Gil, et al. Genes (Basel). 2022 Jan;13(1):138. PMC8775112, F1

Caption: Wnt pathway. (a) Wnt pathway OFF: The Wnt pathway is inactive in the absence of Wnt ligands or by the effect of extracellular inhibitors that prevent the activation of the pathway. We can group the extracellular inhibitors into two categories depending on the action they perform: (i) binding to the Wnt ligands and preventing their binding to the membrane receptors, such as SFRP1–5 and WIF-1, and (ii) interfering with the LRP binding to FZD, such as DKK1 and sclerostin. Due to their mechanism of action, the first type of inhibitors can act on both canonical and non-canonical pathways, while the second type is specific to the canonical Wnt pathway. The inhibition performed by DKK1 and sclerostin is mediated or enhanced by receptors such as Kremen proteins and LRP4 [,]. When the canonical pathway is not activated, β-catenin is phosphorylated at three critical residues and sequestered in the cytoplasm by the destruction complex. The destruction complex is formed by scaffold proteins APC and AXIN1; Ser/Thr kinases, CK1α, ε and δ and GSK3β; and transcriptional regulators YAP/TAZ of the Hippo pathway []. This phosphorylated β-catenin is polyubiquitinated for its degradation in the proteasome by the complex containing, among others, β-TrCP protein. Thus, it is not available in the nucleus and, in its absence, a complex is formed by TCF/LEF and TLE/Groucho, inhibiting the transcription of target genes. (b) Wnt pathway ON: The binding of a Wnt ligand to FZD/LRP or ROR1/2/RYK/FZD activates the Wnt pathway that will result in a different transcriptional regulation. Canonical Wnt Pathway ON: The pathway begins at the cell surface with the formation of a heterotrimeric complex consisting of a Wnt ligand (19 different Wnts), a LRP transmembrane co-receptor (LRP5/6) and an FZD receptor (10 different FZDs). The formation of the LRP-FZD-Wnt complex results in phosphorylation of the LRP5/6 co-receptor by CK1α and GSK3β. Then, the DVL (also called DSH) polymerizes and is activated, inhibiting the destruction complex. This produces stabilization and accumulation in the cytoplasm of β-catenin, which will translocate to the nucleus. Once there, it displaces the TLE/Groucho repressors, forming an active complex with TCF/LEF proteins, which results in the recruitment of coactivators and activation of transcription of genes important for the differentiation and formation of bone, such as WISP1 and RUNX2 [,]. Non-canonical Wnt Pathway ON: (i) WNT/PCP: The WNT-PCP pathway begins with the binding of a Wnt ligand, such as WNT5A, to FZD and the co-receptors ROR1/2 or RYK. Then, DVL is recruited and activated, resulting in the activation of the scaffold protein VANGL. DVL forms a complex with DAMM1, which activates the small GTPases RHOA and RAC1, which in turn activate ROCK and JNK. This leads to rearrangements of the cytoskeleton and/or the induction of transcription through ATF2 and/or NFAT. The activation of the WNT5A-ROR1/2 pathway inhibits the canonical Wnt signaling [,]. (ii) WNT/Ca2+: The binding of the ligand to an FZD receptor results in the recruitment and activation of DVL. Then, DVL binds to the small GTPases, which activate PLC. This activation leads to the breakage of PIP2 into DAG and IP3. When IP3 binds to its receptor on the endoplasmic reticulum, calcium release occurs. When the calcium concentration is increased, DAG activates PKC, which in turn can activate CDC42. Increased intracellular calcium can also activate calcineurin and CaMKII, which in turn can induce the activation of the NFAT transcription factor or NF-kB [,]. WNT signaling modulators: The binding of RSPO to LGR and to RNF43/ZNRF3 maintains the Wnt signal ON by preventing the polyubiquitination and endocytosis of FZD performed by RNF43/ZNF3 []. WNT production: Wnt precursors undergo post-translational modifications such as porcupine-mediated palmitoylation, other lipid modifications and glycosylation in the ER. Then, the transmembrane protein Wntless (Wls) transports the functional Wnt ligands to the plasma membrane via the golgi apparatus. Wnt ligands are secreted from the cell by solubilization, exosome formation or on lipid protein particles [,,]. See next figures for the information on the different protein domains. APC: adenomatous polyposis coli; AXIN1: axis inhibition protein 1; β-TrCP: β-Transducin repeat-containing protein; CAMKII: calcium/calmodulin-dependent protein kinase II; CDC42: cell division control protein 42; CK1: casein kinase 1; DAAM1: DVL-associated activator of morphogenesis; DVL: disheveled: FZD: frizzled; GSK3β: glycogen synthase kinase 3β; IP3, inositol 1,4,5 triphosphate, JNK: JUN kinase; LGR: leucine-rich repeat-containing G-protein-coupled receptor; NFAT: nuclear factor of activated T cells; NF-kB: nuclear factor kappa B; PKC: protein kinase C; PLC: phospholipase C; RAC: Ras-related C3 botulinum substrate; RHOA: Ras homolog gene family member A; ROCK: Rho kinase; ROR1/2: bind tyrosine kinase-like orphan receptor 1 or 2; RYK: receptor-like tyrosine kinase; PORCN: porcupine; RNF43/ZNRF3: ring finger protein 43/zinc and ring finger 3; RSPO; R-spondin ligand family members; SFRP: secreted frizzled-related proteins; TCF/LEF: T-cell factor/lymphoid enhancer factor; TLE: Transducin-Like Enhancer of Split Proteins; VANGL: Van Gogh-like; YAP/TAZ: Yes-associated protein/transcriptional co-activator with a PDZ-binding domain; WIF-1: Wnt inhibitory factor 1.
